Signalling family: RESISTIN signalling
Organism: Mus musculus
Source: CellChatDB v2

Ligand -> receptor pairs (+ joins subunits):
Retn -> Tlr4 (secreted signaling; PMID 30809105)
Retn -> Cap1 (secreted signaling; PMID 30809105)

Ligand-side genes: Retn (Resistin)
Receptor genes: Cap1 (Adenylyl cyclase-associated protein 1); Tlr4 (Toll-like receptor 4)